# 5,20-Epoxytax-11-en-4alpha-ol
KEGG compound C22889
Also called: Oxo-taxadiene-4alpha-ol

## Properties
* Formula: C20H32O2
* Exact mass: 304.2402
* Mol weight: 304.47

## Reactions
* 5,20-Epoxytax-11-en-4alpha-ol + [Reduced NADPH---hemoprotein reductase] + Oxygen <=> 5,20-Epoxytax-11-ene-4alpha,9alpha-diol + [Oxidized NADPH---hemoprotein reductase] + H2O (R13290, EC 1.14.14.185)

## Cross-references
* PubChem: 497620241
